MNXR202768: fumarate reductase (cytochrome)

Reaction: 2 Fe(II)-[cytochrome c] (MNXM1090057) + fumarate (MNXM737340) = 2 Fe(III)-[cytochrome c] (MNXM1090881) + succinate (MNXM25)
Not balanced or not checked.
Compounds:
- Fe(II)-[cytochrome c] (MNXM1090057; rheaG:10350)
- fumarate (MNXM737340; chebi:29806), C4H2O4, charge -2, SMILES O=C([O-])/C=C/C(=O)[O-]
- Fe(III)-[cytochrome c] (MNXM1090881; rheaG:14399)
- succinate (MNXM25; chebi:30031), C4H4O4, charge -2, SMILES O=C([O-])CCC(=O)[O-]
EC numbers: 1.3.2.4 (fumarate reductase (cytochrome))

The same reaction in each source database:
- Rhea 77903: 2 Fe(III)-[cytochrome c] + succinate = fumarate + 2 Fe(II)-[cytochrome c] + 2 H(+)
